FPR1 (formyl peptide receptor 1)
Signalling relations curated in SPIKE. Organism: Homo sapiens.

Member of: Rhodopsin-gamma (family)
Interacts with: GNAI2 (IP) [PMID 16189514]; ANXA1 (IP) [PMID 16189514]